N-(1-methyl-2-oxo-1,2,3,4-tetrahydro-7-quinolyl)-2-((2-methylpyrrolidin-1-yl)methyl)biphenyl-4-carboxamide
Homo sapiens, Comparative Toxicogenomics Database, MeSH C557644

Interactions in context:
- N-(1-methyl-2-oxo-1,2,3,4-tetrahydro-7-quinolyl)-2-((2-methylpyrrolidin-1-yl)methyl)biphenyl-4-carboxamide binds to and results in decreased activity of TRPV1 protein (PMID 21098091)
